Curated chemical-gene interactions, Comparative Toxicogenomics Database
Organism: Sus scrofa

The compound results in increased expression of mRNA:
- NOS3 (PMID 11382920)

Effects on cell and tissue processes:
- the compound results in increased negative regulation of mitochondrial electron transport, NADH to ubiquinone, in Brain, Mitochondria (PMID 33359020)
- [the compound results in increased negative regulation of mitochondrial electron transport, NADH to ubiquinone] which results in decreased metabolism of Oxygen, in Brain, Mitochondria (PMID 33359020)

Compound: Rotenone (MeSH D012402)
